A drug

Properties:
Component: Gypsum, Apricot kernel, Ephedra herb, Glycyrrhiza

Efficacy:
Antiasthmatic

The drug described above: Makyokansekito
KEGG drug D07044

Classification:
Therapeutic category of drugs in Japan > 5  Crude drugs and Chinese medicine formulations > 52  Traditional Chinese medicines > 520  Traditional Chinese medicines > 5200  Traditional Chinese medicines
Classification of Japanese OTC drugs > Kampo preparations > 78 Kampo formulas (210 formulas)
Risk category of Japanese OTC drugs > Second-class OTC drugs > TCM formulas > Makyokansekito
Traditional Chinese Medicine in Japan > Formulas > Formulas for clearing heat > Formulas for clearing heat
Traditional Chinese Medicine in Japan > Formulas > Formulas for dampness > Cough suppressant and expectorant formulas

Comment:
Therapeutic category: 5200
Product: D07044<JP>

Cross-references:
PubChem: 51091386
